GRIN2A (Homo sapiens): relations recorded in PhosphoSitePlus

GRIN2A has its phosphorylation controlled by CAMK2A [PMID 32877683, 34233182]; FYN [PMID 10195142, 10846184, 19834457, 20448061, 33037073, 34252035]; PRKCA [PMID 23503100, 24719451, 34252035]; SRC [PMID 9005855, 10195142, 10846184, 19834457, 20448061, 21441918 and 3 more].